FBLN1 (fibulin 1)
Signalling relations curated in SPIKE. Organism: Homo sapiens.

- Interacts with: CCN3 (IP) [PMID 16713569]; ELN (IP) [PMID 16713569]; FN1 (IP) [PMID 16713569]; FGB (IP) [PMID 16713569]; MPG (Y2H) [PMID 17145710, 17353931]; MFAP5 (IP) [PMID 16713569]; MOB4 (Y2H) [PMID 17145710]; APP (IP) [PMID 16713569]; SKIL (IP) [PMID 15231748, 16713569]; SMAD4 (IP) [PMID 15231748, 16713569]; HSPG2 (IP) [PMID 16713569]; ATN1 (IP) [PMID 16713569]; GFI1B (IP) [PMID 16713569]; ACAN (IP) [PMID 16713569]; VCAN (IP) [PMID 16713569]